One subsystem of OptFlux repository model iMZ1055, a genome-scale metabolic model of an organism that the file does not name: 156 reactions and 130 genes.

reaction | equation | compartment | EC | gene rule | PMID
thiamine biosynthesis protein ThiC | H2O + Aminoimidazole ribotide → H+ + 0.5 O2 + Orthophosphate + Glycolaldehyde + 4-Amino-5-hydroxymethyl-2-methylpyrimidine | cytoplasm | - | BMWSH_4796 | -
hydroxymethylpyrimidine/phosphomethylpyrimidine kinase | ATP + 4-Amino-5-hydroxymethyl-2-methylpyrimidine → H+ + ADP + 4-Amino-2-methyl-5-phosphomethylpyrimidine | cytoplasm | 2.7.1.49 | BMWSH_4680 | -
hydroxymethylpyrimidine/phosphomethylpyrimidine kinase | ATP + 4-Amino-2-methyl-5-phosphomethylpyrimidine → ADP + 2-Methyl-4-amino-5-hydroxymethylpyrimidine diphosphate | cytoplasm | 2.7.4.7 | BMWSH_4680 | -
thiamine-phosphate pyrophosphorylase | H+ + 2-Methyl-4-amino-5-hydroxymethylpyrimidine diphosphate + 4-Methyl-5-(2-phosphoethyl)-thiazole → Diphosphate + Thiamin monophosphate | cytoplasm | 2.5.1.3 | BMWSH_3087 | -
thiamin monophosphate phosphohydrolase | H2O + Thiamin monophosphate → Orthophosphate + Thiamine | cytoplasm | 3.1.3.- | - | -
thiaminase (transcriptional activator TenA) | H2O + Thiamine → H+ + 4-Amino-5-hydroxymethyl-2-methylpyrimidine + 5-(2-Hydroxyethyl)-4-methylthiazole | cytoplasm | 3.5.99.2 | BMWSH_3107 or BMWSH_4357 | -
hydroxyethylthiazole kinase | ATP + 5-(2-Hydroxyethyl)-4-methylthiazole → H+ + ADP + 4-Methyl-5-(2-phosphoethyl)-thiazole | cytoplasm | 2.7.1.50 | BMWSH_3088 | -
thiamine pyrophosphokinase | ATP + Thiamine → H+ + AMP + Thiamin diphosphate | cytoplasm | 2.7.6.2 | BMWSH_0996 | -
thiamine pyrophosphokinase | ATP + Thiamin diphosphate → ADP + Thiamin triphosphate | cytoplasm | 2.7.6.2 | BMWSH_0996 | -
thiamin diphosphate phosphohydrolase | H2O + Thiamin diphosphate → H+ + Orthophosphate + Thiamin monophosphate | cytoplasm | 3.6.1.15 | - | -
glycine oxidase | Glycine → 3 H+ + Iminoglycine | cytoplasm | 1.4.3.19 | BMWSH_4684 | -
GTP cyclohydrolase II | 3 H2O + GTP → 2 H+ + Diphosphate + Formate + 2,5-Diamino-6-(5-phospho-D-ribosylamino)pyrimidin-4(3H)-one | cytoplasm | 3.5.4.25 | BMWSH_3320 or BMWSH_3935 | -
diaminohydroxyphosphoribosylaminopyrimidine deaminase | H2O + H+ + 2,5-Diamino-6-(5-phospho-D-ribosylamino)pyrimidin-4(3H)-one → Ammonia + 5-Amino-6-(5'-phosphoribosylamino)uracil | cytoplasm | 3.5.4.26 | BMWSH_3319 | -
5-amino-6-(5-phosphoribosylamino)uracil reductase | H+ + NADPH + 5-Amino-6-(5'-phosphoribosylamino)uracil → NADP+ + 5-Amino-6-(5'-phosphoribitylamino)uracil | cytoplasm | 1.1.1.193 | BMWSH_3319 | -
cca; tRNA nucleotidyltransferase (CCA-adding enzyme) | H2O + 5-Amino-6-(5'-phosphoribitylamino)uracil → Orthophosphate + 4-(1-D-Ribitylamino)-5-amino-2,6-dihydroxypyrimidine | cytoplasm | 3.1.3.- | - | -
6,7-dimethyl-8-ribityllumazine synthase | 4-(1-D-Ribitylamino)-5-amino-2,6-dihydroxypyrimidine + 3,4-Dihydroxy-2-butanone 4-phosphate → 2 H2O + H+ + Orthophosphate + 6,7-Dimethyl-8-(D-ribityl)lumazine | cytoplasm | 2.5.1.78 | BMWSH_3934 | -
riboflavin synthase alpha chain | 2 H+ + 2 6,7-Dimethyl-8-(D-ribityl)lumazine → 4-(1-D-Ribitylamino)-5-amino-2,6-dihydroxypyrimidine + Riboflavin | cytoplasm | 2.5.1.9 | BMWSH_3936 | -
riboflavin kinase / FMN adenylyltransferase | ATP + Riboflavin → H+ + ADP + FMN | cytoplasm | 2.7.1.26, 2.7.7.2 | BMWSH_1080 | -
FMN reductase | H+ + NADPH + FMN → NADP+ + FMNH2 | cytoplasm | 1.5.1.38 | BMWSH_0538 | -
5,6-dimethylbenzimidazole synthase | NADH + O2 + FMNH2 → NAD+ + 2 H2O + H+ + D-Erythrose 4-phosphate + Dimethylbenzimidazole | cytoplasm | 1.14.99.40 | BMWSH_4275 | -
nicotinate-nucleotide-dimethylbenzimidazole phosphoribosyltransferase | Dimethylbenzimidazole + Nicotinate D-ribonucleotide → H+ + Nicotinate + alpha-ribazole 5'-phosphate | cytoplasm | 2.4.2.21 | BMWSH_2131 | -
nicotinate phosphoribosyltransferase | H+ + 5-Phospho-alpha-D-ribose 1-diphosphate + Nicotinate → Diphosphate + Nicotinate D-ribonucleotide | cytoplasm | 2.4.2.11 | BMWSH_3037 or BMWSH_3999 | -
nicotinate-nucleotide adenylyltransferase (nadD) | H+ + ATP + Nicotinate D-ribonucleotide → Diphosphate + Deamino-NAD+ | cytoplasm | 2.7.7.18 | BMWSH_3036 or peg.692 | -
NAD+ synthase (nadE) | Ammonia + ATP + Deamino-NAD+ → NAD+ + H+ + AMP + Diphosphate | cytoplasm | 6.3.1.5 | BMWSH_3035 or BMWSH_3998 | -
purine-nucleoside phosphorylase | H+ + D-Ribose 1-phosphate + Nicotinate ⇌ Orthophosphate + Nicotinate D-ribonucleoside | cytoplasm | 2.4.2.1 | BMWSH_0837 or BMWSH_1200 | -
alpha-ribazole 5-phosphate phosphatase | H2O + alpha-ribazole 5'-phosphate → Orthophosphate + alpha-Ribazole | cytoplasm | 3.1.3.73 | BMWSH_3281 | -
adenosylcobalamin (5'-phosphate) synthase | adenosine-GDP-cobinamide + alpha-Ribazole → H+ + Cobamide coenzyme + GMP | cytoplasm | 2.7.8.26 | BMWSH_3282 | -
D-erythrose 4-phosphate:NAD+ oxidoreductase | NAD+ + H2O + D-Erythrose 4-phosphate → NADH + 2 H+ + 4-Phospho-D-erythronate | cytoplasm | 1.2.1.72 | - | -
4-phospho-D-erythronate:NAD+ 2-oxidoreductase | NAD+ + 4-Phospho-D-erythronate → NADH + H+ + 2-Oxo-3-hydroxy-4-phosphobutanoate | cytoplasm | 1.1.1.290 | - | -
cob(II)yrinic acid a,c-diamide reductase | FMNH2 + 2 Cob(II)yrinate a,c diamide → FMN + 2 Cob(I)yrinate a,c diamide | cytoplasm | 1.16.8.1 | BMWSH_4275 | -
cob(I)alamin adenosyltransferase | ATP + Cob(I)yrinate a,c diamide → Triphosphate + Adenosyl cobyrinate a,c diamide | cytoplasm | 2.5.1.17 | BMWSH_2602 | -
adenosylcobyric acid synthase | 4 H2O + 4 ATP + 4 L-Glutamine + Adenosyl cobyrinate a,c diamide → 4 H+ + 4 L-Glutamate + 4 ADP + 4 Orthophosphate + Adenosyl cobyrinate hexaamide | cytoplasm | 6.3.5.10 | BMWSH_2242 | -
adenosylcobyric acid:(R)-1-aminopropan-2-ol ligase (ADP-forming) | ATP + Adenosyl cobyrinate hexaamide + (R)-1-aminopropan-2-ol → H+ + ADP + Orthophosphate + Adenosyl cobinamide | cytoplasm | 6.3.1.10 | BMWSH_3285 | -
adenosylcobinamide hydrolase | H2O + Adenosyl cobinamide → Adenosyl cobyrinate hexaamide + (R)-1-aminopropan-2-ol | cytoplasm | 3.5.1.90 | BMWSH_3286 | -
adenosylcobyric acid:(R)-1-aminopropan-2-yl phosphate ligase | ATP + Adenosyl cobyrinate hexaamide + D-1-Aminopropan-2-ol O-phosphate → H+ + ADP + Orthophosphate + Adenosyl cobinamide phosphate | cytoplasm | 6.3.1.10 | BMWSH_3285 | -
adenosylcobinamide kinase | H+ + GTP + Adenosyl cobinamide phosphate → Diphosphate + adenosine-GDP-cobinamide | cytoplasm | 2.7.7.62 | BMWSH_3283 | -
adenosylcobinamide kinase | GTP + Adenosyl cobinamide → H+ + Adenosyl cobinamide phosphate + GDP | cytoplasm | 2.7.1.156 | BMWSH_3283 | -
adenosylcobinamide kinase | ATP + Adenosyl cobinamide → H+ + ADP + Adenosyl cobinamide phosphate | cytoplasm | 2.7.1.156 | BMWSH_3283 | -
dihydrofolate synthase / folylpolyglutamate synthase | ATP + L-Glutamate + Dihydropteroate → H+ + ADP + Orthophosphate + Dihydrofolate | cytoplasm | 6.3.2.12, 6.3.2.17 | BMWSH_0575 | -
dihydrofolate reductase | NADP+ + Dihydrofolate ⇌ H+ + NADPH + Folate | cytoplasm | 1.5.1.3 | BMWSH_1166 | -
dihydrofolate reductase | H+ + NADPH + Dihydrofolate ⇌ NADP+ + Tetrahydrofolate | cytoplasm | 1.5.1.3 | BMWSH_1166 | -
folylpolyglutamate synthase | 2 H+ + ATP + L-Glutamate + Tetrahydrofolate → ADP + Orthophosphate + Tetrahydrofolyl-[Glu](2) | cytoplasm | 6.3.2.17 | BMWSH_0575 | -
folylpolyglutamate synthase | ATP + L-Glutamate + Tetrahydrofolyl-[Glu](2) ⇌ ADP + Orthophosphate + Tetrahydrofolyl-[Glu](3) | cytoplasm | 6.3.2.17 | BMWSH_0575 | -
Formate:tetrahydrofolate ligase (ADP-forming) | ATP + Tetrahydrofolate + Formate → ADP + Orthophosphate + 10-Formyltetrahydrofolate | cytoplasm | 6.3.4.3 | BMWSH_3298 | -
methylenetetrahydrofolate dehydrogenase (NADP+) / methenyltetrahydrofolate cyclohydrolase | H+ + 10-Formyltetrahydrofolate ⇌ H2O + 5,10-Methenyltetrahydrofolate | cytoplasm | 3.5.4.9, 1.5.1.5 | BMWSH_3156 or BMWSH_3157 | -
phosphoribosylglycinamide formyltransferase 1 | H2O + 5'-Phosphoribosylglycinamide + 5,10-Methenyltetrahydrofolate → 2 H+ + Tetrahydrofolate + 5'-Phosphoribosyl-N-formylglycinamide | cytoplasm | 2.1.2.2 | BMWSH_4949 | -
aminomethyltransferase | H2O + 5,10-Methenyltetrahydrofolate → H+ + 5-Formyltetrahydrofolate | cytoplasm | 2.1.2.10 | BMWSH_0752 | -
5-formyltetrahydrofolate cyclo-ligase | ATP + 5-Formyltetrahydrofolate → ADP + Orthophosphate + 5,10-Methenyltetrahydrofolate | cytoplasm | 6.3.3.2 | BMWSH_0729 | -
methylenetetrahydrofolate dehydrogenase (NADP+) / methenyltetrahydrofolate cyclohydrolase | NADPH + 5,10-Methenyltetrahydrofolate ⇌ NADP+ + 5,10-Methylenetetrahydrofolate | cytoplasm | 3.5.4.9, 1.5.1.5 | BMWSH_3156 or BMWSH_3157 | -
3-methyl-2-oxobutanoate hydroxymethyltransferase | H2O + 5,10-Methylenetetrahydrofolate + 3-Methyl-2-oxobutanoic acid → Tetrahydrofolate + 2-Dehydropantoate | cytoplasm | 2.1.2.11 | BMWSH_3840 | -
2-dehydropantoate 2-reductase (panE, apbA) | H+ + NADPH + 2-Dehydropantoate → NADP+ + (R)-Pantoate | cytoplasm | 1.1.1.169 | BMWSH_0940 or BMWSH_3274 | -
pantoate-beta-alanine ligase | ATP + beta-Alanine + (R)-Pantoate → H+ + AMP + Diphosphate + Pantothenate | cytoplasm | 6.3.2.1 | BMWSH_3839 | -
type III pantothenate kinase | ATP + Pantothenate → H+ + ADP + D-4'-Phosphopantothenate | cytoplasm | 2.7.1.33 | BMWSH_5139 | -
phosphopantothenoylcysteine decarboxylase / phosphopantothenate-cysteine ligase | L-Cysteine + CTP + D-4'-Phosphopantothenate → H+ + Diphosphate + CMP + (R)-4'-Phosphopantothenoyl-L-cysteine | cytoplasm | 6.3.2.5 | BMWSH_0987 | -
phosphopantothenoylcysteine decarboxylase / phosphopantothenate-cysteine ligase | H+ + (R)-4'-Phosphopantothenoyl-L-cysteine → CO2 + Pantetheine 4'-phosphate | cytoplasm | 4.1.1.36 | BMWSH_0987 | -
ATP:pantetheine-4'-phosphate adenylyltransferase | H+ + ATP + Pantetheine 4'-phosphate → Diphosphate + Dephospho-CoA | cytoplasm | 2.7.7.3 | BMWSH_0929 | -
dephospho-CoA kinase (coaE) | ATP + Dephospho-CoA → H+ + ADP + CoA | cytoplasm | 2.7.1.24 | BMWSH_0490 | -
phosphopantothenoylcysteine decarboxylase / phosphopantothenate-cysteine ligase | ATP + L-Cysteine + D-4'-Phosphopantothenate → H+ + AMP + Diphosphate + (R)-4'-Phosphopantothenoyl-L-cysteine | cytoplasm | 6.3.2.5 | BMWSH_0987 | -
thymidylate synthase | 5,10-Methylenetetrahydrofolate + dUMP ⇌ Dihydrofolate + dTMP | cytoplasm | 2.1.1.45 | BMWSH_1165 | -
5,10-methylenetetrahydrofolate reductase | H+ + NADPH + 5,10-Methylenetetrahydrofolate → NADP+ + 5-Methyltetrahydrofolate | cytoplasm | 1.5.1.20 | BMWSH_3939 | -
5-methyltetrahydrofolate-homocysteine methyltransferase | L-Homocysteine + 5-Methyltetrahydrofolate → Tetrahydrofolate + L-Methionine | cytoplasm | 2.1.1.13 | BMWSH_3940 | -
lipoic acid synthetase | 2 S-Adenosyl-L-methionine + octanoyl-[acyl-carrier protein] + 2 Sulfur donor ⇌ 4 H+ + 2 L-Methionine + 2 5'-Deoxyadenosine + Lipoyl-[acp] | cytoplasm | 2.8.1.8 | BMWSH_0290 | -
5,10-methylenetetrahydrofolate reductase | NADH + H+ + 5,10-Methylenetetrahydrofolate → NAD+ + 5-Methyltetrahydrofolate | cytoplasm | 1.5.1.20 | BMWSH_3939 | -
nondiscriminating glutamyl-tRNA synthetase | ATP + L-Glutamate + tRNA(Glu) → AMP + Diphosphate + L-Glutamyl-tRNA(Glu) | cytoplasm | 6.1.1.24 | BMWSH_5121 | -
glutamyl-tRNA reductase | H+ + NADPH + L-Glutamyl-tRNA(Glu) → NADP+ + tRNA(Glu) + (S)-4-Amino-5-oxopentanoate | cytoplasm | 1.2.1.70 | BMWSH_0565 | -
glutamate-1-semialdehyde 2,1-aminomutase | (S)-4-Amino-5-oxopentanoate → 5-Aminolevulinate | cytoplasm | 5.4.3.8 | BMWSH_0570 or BMWSH_4816 | -
5-Aminolevulinate hydro-lyase(adding 5-aminolevulinate|porphobilinogen synthase | 2 5-Aminolevulinate → 2 H2O + H+ + Porphobilinogen | cytoplasm | 4.2.1.24 | BMWSH_0569 | -
hydroxymethylbilane synthase | H2O + 4 Porphobilinogen → 4 Ammonia + Hydroxymethylbilane | cytoplasm | 2.5.1.61 | BMWSH_0567 | -
spontaneous | 8 H+ + Hydroxymethylbilane → H2O + uroporphyrinogen I | cytoplasm | - | - | -
uroporphyrinogen decarboxylase | uroporphyrinogen I → 4 H+ + 4 CO2 + coproporphyrinogen I | cytoplasm | 4.1.1.37 | BMWSH_4638 | -
uroporphyrinogen-III synthase | Hydroxymethylbilane → H2O + Uroporphyrinogen III | cytoplasm | 4.2.1.75 | BMWSH_0568 or BMWSH_2728 | -
uroporphyrinogen decarboxylase | 4 H+ + Uroporphyrinogen III → 4 CO2 + Coproporphyrinogen III | cytoplasm | 4.1.1.37 | BMWSH_4638 | -
oxygen-independent coproporphyrinogen III oxidase | 2 S-Adenosyl-L-methionine + Coproporphyrinogen III → 2 CO2 + 2 L-Methionine + 2 5'-Deoxyadenosine + Protoporphyrinogen IX | cytoplasm | 1.3.99.22 | BMWSH_0672 or BMWSH_4666 | -
oxygen-dependent protoporphyrinogen oxidase | 3 O2 + 2 Protoporphyrinogen IX → 6 H2O + 2 Protoporphyrin | cytoplasm | 1.3.3.4 | BMWSH_1251 or BMWSH_4636 | -
ferrochelatase | Protoporphyrin + Fe2+ → 2 H+ + Heme | cytoplasm | 4.99.1.1 | BMWSH_4637 | -
protoheme IX farnesyltransferase | H2O + Heme + trans,trans-Farnesyl diphosphate ⇌ Diphosphate + Heme O | cytoplasm | 2.5.1.- | BMWSH_3175 or BMWSH_3859 | -
Heme A synthase | H2O + Heme O → 4 H+ + Heme A | cytoplasm | - | BMWSH_3383 or BMWSH_3860 | -
uroporphyrinogen methyltransferase | 2 S-Adenosyl-L-methionine + Uroporphyrinogen III → H+ + 2 S-Adenosyl-L-homocysteine + Precorrin 2 | cytoplasm | 2.1.1.107 | BMWSH_0345 or BMWSH_2600 or BMWSH_4087 | -
S-Adenosyl-L-methionine:uroporphyrin-III C-methyltransferase | NAD+ + Precorrin 2 → NADH + 2 H+ + sirohydrochlorin | cytoplasm | 1.3.1.76 | (peg.369 and BMWSH_0345) or BMWSH_2600 or BMWSH_4087 | -
sirohydrochlorin cobalt-lyase (cbiX) | sirohydrochlorin + Co2+ → 2 H+ + Cobalt-sirohydrochlorin | cytoplasm | 4.99.1.3 | peg.2661 | -
S-adenosyl-L-methionine:cobalt-factor-II C20-methyltransferase (cbiL) | S-Adenosyl-L-methionine + Cobalt-sirohydrochlorin → H+ + S-Adenosyl-L-homocysteine + Cobalt-factor III | cytoplasm | 2.1.1.151 | - | -
Cobalt-precorrin-2 C(20)-methyltransferase | 3 H+ + Cobalt-factor III ⇌ Cobalt-precorrin 3 | cytoplasm | - | - | -
precorrin-3B C17-methyltransferase (cbiH) | H+ + S-Adenosyl-L-methionine + Cobalt-precorrin 3 → S-Adenosyl-L-homocysteine + Cobalt-precorrin 4 | cytoplasm | 2.1.1.131 | peg.2660 | -
cobalt-precorrin-4 methyltransferase (cbiF) | S-Adenosyl-L-methionine + Cobalt-precorrin 4 → 3 H+ + S-Adenosyl-L-homocysteine + Cobalt-precorrin 5A | cytoplasm | 2.1.1.133 | peg.2667 | -
cobalt-precorrin 5A hydrolase (cbiG) | H2O + Cobalt-precorrin 5A → Acetaldehyde + Cobalt-precorrin 5B | cytoplasm | 3.7.1.12 | peg.2668 | -
cobalt-precorrin-5B (C1)-methyltransferase (cbiD) | S-Adenosyl-L-methionine + Cobalt-precorrin 5B → H+ + S-Adenosyl-L-homocysteine + Cobalt-precorrin 6 | cytoplasm | 2.1.1.195 | peg.2664 | -
precorrin-6A reductase (cbiJ) | H+ + NADPH + Cobalt-precorrin 6 → NADP+ + Cobalt-dihydro-precorrin 6 | cytoplasm | 1.3.1.54 | peg.2662 | -
precorrin-6Y C5,15-methyltransferase (cbiE) | S-Adenosyl-L-methionine + Cobalt-dihydro-precorrin 6 → H+ + S-Adenosyl-L-homocysteine + Cobalt-precorrin 7 | cytoplasm | 2.1.1.132 | peg.2665 | -
cobalt-precorrin-7 (C15)-methyltransferase (cbiT) | S-Adenosyl-L-methionine + Cobalt-precorrin 7 → CO2 + S-Adenosyl-L-homocysteine + Cobalt-precorrin 8 | cytoplasm | 2.1.1.196 | peg.2665 | -
precorrin-8X methylmutase (cbiC) | Cobalt-precorrin 8 → Cobyrinate | cytoplasm | 5.4.1.2 | peg.2663 | -
cobyrinic acid a,c-diamide synthase (cbia) | 2 H2O + 2 ATP + 2 L-Glutamine + Cobyrinate → 2 H+ + 2 L-Glutamate + 2 ADP + 2 Orthophosphate + Cob(II)yrinate a,c diamide | cytoplasm | - | peg.2669 | -
malonyl-CoA O-methyltransferase | S-Adenosyl-L-methionine + Malonyl-[ACP] ⇌ S-Adenosyl-L-homocysteine + Malonyl-[acyl-carrier protein] methyl ester | cytoplasm | 2.1.1.197 | BMWSH_1493 | -
sirohydrochlorin ferrochelatase | Fe2+ + sirohydrochlorin ⇌ 2 H+ + Siroheme | cytoplasm | 4.99.1.4 | peg.368 | -
S-Adenosyl-L-methionine:precorrin-4 C20-methyltransferase (cboI) | S-Adenosyl-L-methionine + Precorrin 2 → H+ + S-Adenosyl-L-homocysteine + precorrin 3A | cytoplasm | 2.1.1.130 | peg.2666 | -
precorrin-3B synthase (cobG) | NADH + H+ + O2 + precorrin 3A → NAD+ + H2O + Precorrin 3B | cytoplasm | 1.14.13.83 | - | -
S-Adenosyl-L-methionine:precorrin-3B C17-methyltransferase (cobJ) | S-Adenosyl-L-methionine + Precorrin 3B → 2 H+ + S-Adenosyl-L-homocysteine + Precorrin 4 | cytoplasm | 2.1.1.131 | peg.2660 | -
S-adenosyl-L-methionine:precorrin-4 C11 methyltransferase | S-Adenosyl-L-methionine + Precorrin 4 → H+ + S-Adenosyl-L-homocysteine + precorrin 5 | cytoplasm | 2.1.1.133 | peg.2667 | -
precorrin-6x synthase (cobF) | H2O + S-Adenosyl-L-methionine + precorrin 5 → 2 H+ + Acetate + S-Adenosyl-L-homocysteine + Precorrin 6X | cytoplasm | 2.1.1.152 | - | -
precorrin-6Y:NADP+ oxidoreductase (cboK) | 2 H+ + NADPH + Precorrin 6X → NADP+ + Precorrin 6Y | cytoplasm | 1.3.1.54 | peg.2662 | -
S-Adenosyl-L-methionine:1-precorrin-6Y C5,15-methyltransferase (cboL) | 2 S-Adenosyl-L-methionine + Precorrin 6Y → 2 H+ + CO2 + 2 S-Adenosyl-L-homocysteine + Precorrin 8X | cytoplasm | 2.1.1.132 | peg.2665 | -
Precorrin 8X 11,12-methylmutase (cboH) | H+ + Precorrin 8X → Hydrogenobyrinate | cytoplasm | 5.4.1.2 | peg.2663 | -
Cobyrinic acid A,C-diamide synthase (cboB) | 2 H2O + 2 ATP + 2 L-Glutamine + Hydrogenobyrinate → 2 H+ + 2 L-Glutamate + 2 ADP + 2 Orthophosphate + Hydrogenobyrinate a,c diamide | cytoplasm | 6.3.5.9 | peg.2669 | -
colbalt chelatase(complex) (conNST) | H2O + ATP + Co2+ + Hydrogenobyrinate a,c diamide → 3 H+ + ADP + Orthophosphate + Cob(II)yrinate a,c diamide | cytoplasm | 6.6.1.2 | - | -
riboflavin kinase / FMN adenylyltransferase | H+ + ATP + FMN → Diphosphate + FAD | cytoplasm | 2.7.1.26, 2.7.7.2 | BMWSH_1080 | -
GTP cyclohydrolase II (ribA) | D-Ribulose 5-phosphate → H+ + Formate + 3,4-Dihydroxy-2-butanone 4-phosphate | cytoplasm | 4.1.99.12 | BMWSH_3935 | -
L-aspartate oxidase | L-Aspartate + O2 → H+ + H2O2 + Iminoaspartate | cytoplasm | 1.4.3.16 | BMWSH_0599 | -
quinolinate synthase | Dihydroxyacetone phosphate + Iminoaspartate → 2 H2O + Orthophosphate + Pyridine-2,3-dicarboxylate | cytoplasm | 2.5.1.72 | peg.623 | -
nicotinate-nucleotide pyrophosphorylase (carboxylating) | 2 H+ + 5-Phospho-alpha-D-ribose 1-diphosphate + Pyridine-2,3-dicarboxylate → Diphosphate + CO2 + Nicotinate D-ribonucleotide | cytoplasm | 2.4.2.19 | peg.622 | -
NAD+ kinase | NAD+ + ATP → H+ + NADP+ + ADP | cytoplasm | 2.7.1.23 | BMWSH_0449 or BMWSH_4525 | -
ATP:nicotinamide-nucleotide adenylyltransferase | H+ + ATP + Nicotinamide D-ribonucleotide ⇌ NAD+ + Diphosphate | cytoplasm | 2.7.7.18 | BMWSH_3036 or peg.692 | -
nicotinamide ribonucleotide phosphohydrolase | H2O + Nicotinamide D-ribonucleotide → Orthophosphate + N-Ribosylnicotinamide | cytoplasm | 3.1.3.5 | BMWSH_2510 | -
purine-nucleoside phosphorylase | Orthophosphate + N-Ribosylnicotinamide ⇌ H+ + D-Ribose 1-phosphate + Nicotinamide | cytoplasm | 2.4.2.1 | BMWSH_0837 or BMWSH_1200 | -
nicotinamide amidohydrolase | H2O + Nicotinamide → Ammonia + Nicotinate | cytoplasm | - | - | -
purine nucleosidase | H2O + N-Ribosylnicotinamide → H+ + D-Ribose + Nicotinamide | cytoplasm | 3.2.2.1 | BMWSH_4690 | -
ketol-acid reductoisomerase | H+ + NADPH + (S)-2-Acetolactate ⇌ NADP+ + (R)-2,3-Dihydroxy-3-methylbutanoate | cytoplasm | 1.1.1.86 | BMWSH_0553 | -
glutamate decarboxylase (gadB)/aspartate 1-decarboxylase (panD) | H+ + L-Aspartate → CO2 + beta-Alanine | cytoplasm | 4.1.1.15, 4.1.1.11 | BMWSH_2746 or BMWSH_3838 | -
pantetheine kinase | ATP + Pantetheine → H+ + ADP + Pantetheine 4'-phosphate | cytoplasm | 2.7.1.33 | BMWSH_5139 | -
pimelyl-[acyl-carrier protein] methyl ester esterase | H2O + Pimeloyl-[acyl-carrier protein] methyl ester ⇌ Pimeloyl-[acyl-carrier protein] + methanol | cytoplasm | 3.1.1.85 | BMWSH_1494 | -
8-amino-7-oxononanoate synthase | L-Alanine + Pimeloyl-[acyl-carrier protein] → CO2 + Acyl-carrier protein + 8-Amino-7-oxononanoate | cytoplasm | 2.3.1.47 | BMWSH_1495 | -
adenosylmethionine-8-amino-7-oxononanoate transaminase | S-Adenosyl-L-methionine + 8-Amino-7-oxononanoate ⇌ S-Adenosyl-4-methylthio-2-oxobutanoate + 7,8-Diaminononanoate | cytoplasm | 2.6.1.62 | BMWSH_4416 | -
dethiobiotin synthetase | ATP + CO2 + 7,8-Diaminononanoate → 3 H+ + ADP + Orthophosphate + Dethiobiotin | cytoplasm | 6.3.3.3 | BMWSH_4417 | -
biotin synthetase | S-Adenosyl-L-methionine + Dethiobiotin + Sulfur → H+ + L-Methionine + Biotin + 5'-Deoxyadenosine | cytoplasm | 2.8.1.6 | BMWSH_4785 | -
8-amino-7-oxononanoate synthase | L-Alanine + H+ + Pimeloyl-CoA → CO2 + CoA + 8-Amino-7-oxononanoate | cytoplasm | 2.3.1.47 | BMWSH_1495 | -
GTP cyclohydrolase I | H2O + H+ + GTP → Formamidopyrimidine nucleoside triphosphate | cytoplasm | 3.5.4.16 | BMWSH_0900 or BMWSH_4149 | -
GTP cyclohydrolase I | H2O + Formamidopyrimidine nucleoside triphosphate → 2 H+ + Formate + 2,5-Diaminopyrimidine nucleoside triphosphate | cytoplasm | 3.5.4.16 | BMWSH_0900 or BMWSH_4149 | -
GTP cyclohydrolase I | 2,5-Diaminopyrimidine nucleoside triphosphate → 2,5-Diamino-6-(5'-triphosphoryl-3',4'-trihydroxy-2'-oxopentyl)-amino-4-oxopyrimidine | cytoplasm | 3.5.4.16 | BMWSH_0900 or BMWSH_4149 | -
GTP cyclohydrolase I | 2,5-Diamino-6-(5'-triphosphoryl-3',4'-trihydroxy-2'-oxopentyl)-amino-4-oxopyrimidine → H2O + 2-Amino-4-hydroxy-6-(erythro-1,2,3-trihydroxypropyl)dihydropteridine triphosphate | cytoplasm | 3.5.4.16 | BMWSH_0900 or BMWSH_4149 | -
2-amino-4-hydroxy-6-(erythro-1,2,3-trihydroxypropyl) dihydropteridine triphosphate lyase | 2-Amino-4-hydroxy-6-(erythro-1,2,3-trihydroxypropyl)dihydropteridine triphosphate → Triphosphate + 6-Pyruvoyltetrahydropterin | cytoplasm | 4.2.3.12 | BMWSH_3961 | -
alkaline phosphatase D (phoD) | 3 H2O + 2-Amino-4-hydroxy-6-(erythro-1,2,3-trihydroxypropyl)dihydropteridine triphosphate → 2 H+ + 3 Orthophosphate + 7,8-Dihydroneopterin | cytoplasm | 3.1.3.1 | BMWSH_0183 or BMWSH_4018 | -
dihydroneopterin aldolase | 7,8-Dihydroneopterin → Glycolaldehyde + 2-Amino-4-hydroxy-6-hydroxymethyl-7,8-dihydropteridine | cytoplasm | 4.1.2.25 | BMWSH_5133 | -
ATP:2-amino-4-hydroxy-6-hydroxymethyl-7,8-dihydropteridine | ATP + 2-Amino-4-hydroxy-6-hydroxymethyl-7,8-dihydropteridine → H+ + AMP + 2-Amino-7,8-dihydro-4-hydroxy-6-(diphosphooxymethyl)pteridine | cytoplasm | 2.7.6.3 | BMWSH_5132 | -
dihydropteroate synthase | 2-Amino-7,8-dihydro-4-hydroxy-6-(diphosphooxymethyl)pteridine + 4-Aminobenzoate → Diphosphate + Dihydropteroate | cytoplasm | 2.5.1.15 | BMWSH_4423 | -
dihydropteroate synthase (folP) | 2-Amino-4-hydroxy-6-hydroxymethyl-7,8-dihydropteridine + 4-Aminobenzoate → H2O + Dihydropteroate | cytoplasm | 2.5.1.15 | BMWSH_4423 | -
alkaline phosphatase D | H2O + Dihydroxyacetone phosphate → Orthophosphate + Glycerone | cytoplasm | 3.1.3.1 | BMWSH_0183 or BMWSH_4018 | -
para-aminobenzoate synthetase | L-Glutamine + Chorismate → L-Glutamate + 4-Amino-4-deoxychorismate | cytoplasm | 2.6.1.85 | BMWSH_5135 and BMWSH_5136 | -
4-amino-4-deoxychorismate pyruvate-lyase | 4-Amino-4-deoxychorismate → Pyruvate + H+ + 4-Aminobenzoate | cytoplasm | 4.1.3.38 | BMWSH_5134 | -
ferritin | 4 H+ + O2 + 4 Fe2+ → 2 H2O + 4 Fe3+ | cytoplasm | 1.16.3.1 | BMWSH_1389 | -
cob(I)yrinic acid a,c-diamide adenosyltransferase | H+ + ATP + cobinamide → Triphosphate + Adenosyl cobinamide | cytoplasm | 2.5.1.17 | BMWSH_2602 | -
ATP:L-threonine O-phosphotransferase | ATP + L-Threonine → H+ + ADP + L-Threonine O-3-phosphate | cytoplasm | - | BMWSH_3236 | -
L-threonine-O-3-phosphate carboxy-lyase | H+ + L-Threonine O-3-phosphate ⇌ CO2 + D-1-Aminopropan-2-ol O-phosphate | cytoplasm | 4.1.1.81 | BMWSH_3284 | -
chorismate hydroxymutase | Chorismate ⇌ Isochorismate | cytoplasm | 5.4.4.2 | BMWSH_0354 | -
2-succinyl-5-enolpyruvyl-6-hydroxy-3-cyclohexene-1-carboxylate synthase | H+ + 2-Oxoglutarate + Isochorismate → CO2 + 2-Succinyl-5-enolpyruvyl-6-hydroxy-3-cyclohexene-1-carboxylate | cytoplasm | 2.2.1.9 | BMWSH_0355 | -
2-succinyl-6-hydroxy-2,4-cyclohexadiene-1-carboxylate synthase | 2-Succinyl-5-enolpyruvyl-6-hydroxy-3-cyclohexene-1-carboxylate → Pyruvate + (1R,6R)-6-Hydroxy-2-succinylcyclohexa-2,4-diene-1-carboxylate | cytoplasm | 4.2.99.20 | BMWSH_0356 | -
O-succinylbenzoate synthase | (1R,6R)-6-Hydroxy-2-succinylcyclohexa-2,4-diene-1-carboxylate → H2O + 2-Succinylbenzoate | cytoplasm | 4.2.1.113 | BMWSH_0359 or BMWSH_4172 | -
O-succinylbenzoic acid-CoA ligase | ATP + CoA + 2-Succinylbenzoate → AMP + Diphosphate + 2-Succinylbenzoyl-CoA | cytoplasm | 6.2.1.26 | BMWSH_0358 | -
naphthoate synthase | H+ + 2-Succinylbenzoyl-CoA ⇌ H2O + 1,4-Dihydroxy-2-naphthoyl-CoA | cytoplasm | 4.1.3.36 | BMWSH_0357 | -
1,4-dihydroxy-2-naphthoyl-CoA hydrolase | H2O + 1,4-Dihydroxy-2-naphthoyl-CoA → H+ + CoA + 1,4-Dihydroxy-2-naphthoate | cytoplasm | 3.1.2.28 | - | -
1,4-dihydroxy-2-naphthoate octaprenyltransferase | H+ + 1,4-Dihydroxy-2-naphthoate + all-trans-Octaprenyl diphosphate → Diphosphate + CO2 + 2-demethylmenaquinol-8 | cytoplasm | 2.5.1.74 | BMWSH_2976 | -
ubiquinone/menaquinone biosynthesis methyltransferase | S-Adenosyl-L-methionine + 2-demethylmenaquinol-8 → H+ + S-Adenosyl-L-homocysteine + Menaquinol 8 | cytoplasm | 2.1.1.163 | BMWSH_0903 | -
1,4-dihydroxy-2-naphthoate octaprenyltransferase | 1,4-Dihydroxy-2-naphthoate + Phytyl diphosphate → H+ + Diphosphate + CO2 + 2-Phytyl-1,4-naphthoquinone | cytoplasm | 2.5.1.- | BMWSH_2976 | -
ubiquinone/menaquinone biosynthesis methyltransferase | S-Adenosyl-L-methionine + 2-Phytyl-1,4-naphthoquinone → H+ + S-Adenosyl-L-homocysteine + Phylloquinone | cytoplasm | 2.1.1.163 | BMWSH_0903 | -
pyridoxine biosynthesis protein | L-Glutamine + D-Glyceraldehyde 3-phosphate + D-Ribulose 5-phosphate → 3 H2O + H+ + L-Glutamate + Orthophosphate + Pyridoxal phosphate | cytoplasm | - | (BMWSH_2868 or BMWSH_4972) or BMWSH_4971 | -
pyridoxine kinase | ATP + pyridoxal → H+ + ADP + Pyridoxal phosphate | cytoplasm | 2.7.1.35 | BMWSH_0064 | -
pyridoxine kinase | ATP + pyridoxamine → H+ + ADP + pyridoxamine 5'-phosphate | cytoplasm | 2.7.1.35 | BMWSH_0064 | -
pyridoxine kinase | ATP + pyridoxine → H+ + ADP + pyridoxine 5'-phosphate | cytoplasm | 2.7.1.35 | BMWSH_0064 | -
molybdenum cofactor biosynthesis protein | H2O + GTP → H+ + Diphosphate + Precursor Z | cytoplasm | - | BMWSH_0239 or BMWSH_1436 | -

Genes: BMWSH_4796, BMWSH_4680, BMWSH_4684, BMWSH_3088, BMWSH_3087, BMWSH_3107, BMWSH_4357, BMWSH_0996, BMWSH_3320, BMWSH_3935, BMWSH_3319, BMWSH_3934, BMWSH_3936, BMWSH_1080, BMWSH_0538, BMWSH_4275, BMWSH_0599, peg.623, peg.622, BMWSH_3036, peg.692, BMWSH_3035, BMWSH_3998, BMWSH_0449, BMWSH_4525, BMWSH_2510, BMWSH_0837, BMWSH_1200, BMWSH_3037, BMWSH_3999, BMWSH_4690, BMWSH_0553, BMWSH_3840, BMWSH_0940, BMWSH_3274, BMWSH_2746, BMWSH_3838, BMWSH_3839, BMWSH_5139, BMWSH_0987, BMWSH_0929, BMWSH_0490, BMWSH_1493, BMWSH_1494, BMWSH_1495, BMWSH_4416, BMWSH_4417, BMWSH_4785, BMWSH_0290, BMWSH_0900, BMWSH_4149, BMWSH_3961, BMWSH_0183, BMWSH_4018, BMWSH_5133, BMWSH_5132, BMWSH_5135, BMWSH_5136, BMWSH_5134, BMWSH_4423, BMWSH_0575, BMWSH_1166, BMWSH_4949, BMWSH_0752, BMWSH_3940, BMWSH_1165, BMWSH_0729, BMWSH_3298, BMWSH_3156, BMWSH_3157, BMWSH_3939, BMWSH_5121, BMWSH_0565, BMWSH_0570, BMWSH_4816, BMWSH_0569, BMWSH_0567, BMWSH_4638, BMWSH_0568, BMWSH_2728, BMWSH_0672, BMWSH_4666, BMWSH_1251, BMWSH_4636, BMWSH_1389, BMWSH_4637, BMWSH_3175, BMWSH_3859, BMWSH_3383, BMWSH_3860, BMWSH_0345, BMWSH_2600, BMWSH_4087, peg.369, peg.2661, peg.2660, peg.2667, peg.2668, peg.2664, peg.2662, peg.2665, peg.2663, peg.2669, peg.2666, BMWSH_2602, BMWSH_2242, BMWSH_3286, BMWSH_3285, BMWSH_3283, BMWSH_3236, BMWSH_3284, BMWSH_2131, BMWSH_3281, BMWSH_3282, BMWSH_0354, BMWSH_0355, BMWSH_0356, BMWSH_0359, BMWSH_4172, BMWSH_0358, BMWSH_0357, BMWSH_2976, BMWSH_0903, peg.368, BMWSH_2868, BMWSH_4972, BMWSH_4971, BMWSH_0064, BMWSH_0239, BMWSH_1436

Subsystem: Metabolism of cofactors and vitamins